# Asalhydromorphone
KEGG drug group DG02967

Members
* D11291  Asalhydromorphone (USAN)
* D11292  Asalhydromorphone hydrochloride (USAN)
